phillyrin
Mus musculus, Comparative Toxicogenomics Database, MeSH C075528

Interactions in context:
- phillyrin inhibits the reaction [Streptozocin results in decreased phosphorylation of AKT1 protein] (PMID 34649470)
- phillyrin inhibits the reaction [Streptozocin results in increased expression of B2M protein] (PMID 34649470)
- phillyrin inhibits the reaction [Streptozocin results in increased expression of BAX protein] (PMID 34649470)
- phillyrin inhibits the reaction [Streptozocin results in decreased expression of BCL2 protein] (PMID 34649470)
- phillyrin inhibits the reaction [Streptozocin results in increased cleavage of CASP3 protein] (PMID 34649470)
- phillyrin inhibits the reaction [Streptozocin affects the localization of CYCS protein] (PMID 34649470)
- phillyrin inhibits the reaction [Streptozocin results in decreased phosphorylation of GSK3B protein] (PMID 34649470)

Effects on cell and tissue processes:
- phillyrin inhibits the reaction [[Streptozocin affects creatinine metabolic process] which results in increased abundance of Creatinine], in Serum (PMID 34649470)
- phillyrin inhibits the reaction [[Streptozocin results in increased detection of oxidative stress] which results in increased abundance of Malondialdehyde], in Kidney (PMID 34649470)
- phillyrin inhibits the reaction [[Streptozocin results in increased release of cytochrome c from mitochondria] which results in increased transport of CYCS protein], in Kidney, Mitochondria (PMID 34649470)
- phillyrin inhibits the reaction [Streptozocin results in decreased superoxide dismutase activity], in Kidney (PMID 34649470)
